RPL21 (Homo sapiens): relations recorded in Comparative Toxicogenomics Database
This database curates links between chemicals and genes. Its gene-to-gene pairs are inferred by rule, often only because both genes are linked to the same chemical, so the cited papers may not show a direct effect.

RPL21 has its expression controlled by FGF2 [PMID 37664457]; INS [PMID 28628672]; NAT10 [PMID 35877022].
RPL21 is affected by 2,4,6-tribromophenol [PMID 31675489]; 2,4-dibromophenyl 2,4,6-tribromophenyl ether [PMID 31675489]; 3,3',5,5'-tetrabromobisphenol A [PMID 31675489]; 3-isobutyl-1-methyl-7H-xanthine [PMID 28628672]; 4,4'-sulfonyldiphenol [PMID 34186270]; Arsenic Trioxide [PMID 20458559]; Bisphenol B [PMID 34186270]; Cuprizon [PMID 34122009]; N(alpha)-methyl-L-tryptophan [PMID 31054353]; all-trans-retinoic acid [PMID 33167477]; aristolochic acid A [PMID 33212167]; bisphenol A [PMID 28628672, 29275510, 30816183, 30903817, 33221593, 34585602 and 1 more]; bisphenol F [PMID 34186270]; cadmium atom [PMID 35301059]; cannabidiol [PMID 34122009]; chloropicrin [PMID 26352163]; cisplatin [PMID 16803524]; cobalt dichloride [PMID 19376846]; copper(II) sulfate [PMID 19549813]; decabromodiphenyl ether [PMID 31675489]; dexamethasone [PMID 28628672]; dicrotophos [PMID 28302478]; hydrogen peroxide [PMID 20044591]; indometacin [PMID 28628672]; ivermectin [PMID 32959892].
RPL21 is affected by perfluorooctane-1-sulfonic acid [PMID 24301089]; potassium dichromate [PMID 11678601]; ribonucleotide; sodium arsenite [PMID 30528433]; titanium dioxide [PMID 30910687].